MNXR107162: benzoylformate carboxy-lyase (benzaldehyde-forming)

Reaction: CO2 (MNXM13) + benzaldehyde (MNXM371) = H(+) (MNXM1) + phenylglyoxylate (MNXM764)
Mass and charge balanced.
EC numbers: 4.1.1.1 (pyruvate decarboxylase); 4.1.1.7 (benzoylformate decarboxylase); 4.1.1.74 (indolepyruvate decarboxylase)

The same reaction in each source database:
- KEGG R01764 (benzoylformate carboxy-lyase (benzaldehyde-forming)): alpha-Oxo-benzeneacetic acid <=> Benzaldehyde + CO2
- MetaCyc BENZOYLFORMATE-DECARBOXYLASE-RXN: phenylglyoxylate + H+ => benzaldehyde + CO2
- Rhea 23368: phenylglyoxylate + H(+) = benzaldehyde + CO2
- SABIO-RK 1863: alpha-Oxo-benzeneacetic acid = CO2 + Benzaldehyde
- ModelSEED rxn01294 (benzoylformate carboxy-lyase (benzaldehyde-forming); R01764; benzoylformate carboxy-lyase; benzoylformate decarboxylase; phenylglyoxylate decarboxylase): H+ + Benzoylformate = CO2 + Benzaldehyde
